Complex: CHRAC chromatin remodeling complex
Organism: Mus musculus
Complex Portal accession: CPX-858
Also called: Acf1:Chrac1:Pole3:Smarca5 complex; Wcrf180:Chrac1:Pole3:Smarca5 complex; Hspc317:Chrac1:Pole3:Smarca5 complex; Baz1a:Chrac15:Pole3:Smarca5 complex; Baz1a:Chrac1:Chrac17:Smarca5 complex; Baz1a:Chrac1:Pole3:Snf2h complex; Baz1a:Chrac1:Pole3:Wcrf135 complex

ATP-dependent chromatin remodeling complex required for efficient DNA replication through highly condensed chromatin. It facilitates this process by mediating the sliding of nucleosomes from an end position to the center of a 248 base pair rDNA without causing major trans displacement of histones.

Properties: Molecular weight is approximately 800 kDa. The Chrac1 and Pole3 proteins both contain a histone-fold domain of the H2A-H2B type. They bind to each other, forming a complex that cooperatively binds to both the Baz1a N-terminal region and to DNA, facilitating nucleosome sliding. Baz1a binds Smarca5. Smarca5 is the primary ‘motor’ of the nucleosome remodeling, whereas Baz1a enhances and directs the process.

Gene Ontology: CHRAC (GO:0008623); pericentric heterochromatin (GO:0005721); ATPase activity (GO:0016887); nucleosome assembly (GO:0006334); regulation of DNA replication (GO:0006275); rDNA binding (GO:0000182); chromatin remodeling (GO:0006338); ATPase-dependent chromatin remodeler activity (GO:0140658)

Components:
1. Baz1a (Bromodomain adjacent to zinc finger domain protein 1A, UniProt O88379)
2. Smarca5 (SWI/SNF-related matrix-associated actin-dependent regulator of chromatin subfamily A member 5, UniProt Q91ZW3)
3. Pole3 (DNA polymerase epsilon subunit 3, UniProt Q9JKP7)
4. Chrac1 (Chromatin accessibility complex protein 1, UniProt Q9JKP8)

EC: 3.6.4
Evidence: biological system reconstruction evidence based on inference from background scientific knowledge used in manual assertion (ECO:0005547)
References: PMID 12434153, PMID 14759371, PMID 10880450